Subunit: RRAS
Organism: Homo sapiens

Complexes listed under this subunit:
- Heterotrimeric complex (Rnd1, Rras, Plxnb1): PLXNB1, RRAS, RND1 [Compleat; PMID 15297673]